CellML model, repository Biosimulant/models: Interaction of glycolysis and mitochondrial respiration in metabolic oscillations of pancreatic islets

Publication: PMID 17172305

This CellML model has been coded by translating the authors original XPPAUT.ode file, which can be found at http://www.math.fsu.edu/~bertram/software/islet/BJ_07/mitophan.ode. The model runs in PCEnv in COR and is able to produce the published results. The parameters have been chosen to recreate the bursting behaviour seen in figures 3 and 4 of the original paper. Some equations have inconsistent magnitudes due to the fact that some units are defined in milliseconds whereas others are defined in seconds.
Glucose metabolism plays a key signalling role in insulin-secreting pancreatic beta cells. In addition to generating ATP - the ubiquitous form of energy used to fuel many cellular processes - glucose metabolism in pancreatic beta cells is also the means by which blood glucose levels are monitored, ensuring an appropriate level of insulin secretion. ATP-sensitive potassium channels in the plasma membrane are activated by ADP and are inactivated by ATP, therefore a high ATP/ADP ratio results in a reduced number of open, ATP-sensitive, potassium channels. In turn, this results in membrane depolarisation and voltage-sensitive calcium channels open. The resulting influx of calcium ions into the cell cytosol induces insulin secretion, which in a healthy individual typically occurs in oscillatory waves. These can be fast with an oscillatory period of less than a minute, or slow with a duration of 2 to 7 minutes, or they can be a combination of fast and slow waves. This oscillatory pattern of insulin secretion appears to have a physiological function which is of particular interest since it is lost in patients with type II diabetes.
Although the definitive mechanisms underlying these insulin oscillations are unknown, in the paper described here, Richard Bertram et al. suggest that calcium feedback onto ATP production or consumption is responsible for the fast component of the insulin oscillations, while oscillations in the glycolytic pathway are responsible for the slow component. Furthermore, they build these phenomena into a mathematical model that combines a model of mitochondrial metabolism with models of glycolytic oscillations, plasma membrane electrical activity, and calcium handling in the cytosol and endoplasmic reticulum (summarised in the figure below).
The original paper reference is cited below:
Interaction of glycolysis and mitochondrial respiration in metabolic oscillations of pancreatic islets, Richard Bertram, Leslie S. Satin, Morten Gram Pedersen, Dan S. Luciani, and Arthur Sherman, 2007, Biophysical Journal , 92, 1544-1555. PubMed ID: 17172305
The authors highlight that the original model code can be downloaded here .

Component membrane
  values: Vm = -60 millivolt, cm = 5300 femtofarad
  d(Vm)/dtime = (-(Ik + Ica + Ikca + Ikatp)) / cm
Component Ik
  values: gK = 2700 picosiemens
  Ik = gK * n * (Vm - VK)
Component n
  values: n = 0, tau_n = 20 millisecond, vn = -16 millivolt, sn = 5 millivolt
  d(n)/dtime = (n_infinity - n) / tau_n
  n_infinity = 1 / (1 + exp((vn - Vm) / sn))
Component Ica
  values: gCa = 1000 picosiemens
  Ica = gCa * m_infinity * (Vm - VCa)
Component m
  values: v = -20 millivolt, sm = 12 millivolt
  m_infinity = 1 / (1 + exp((v - Vm) / sm))
Component Ikca
  values: gkCa = 300 picosiemens, kd = 0.5 micromolar
  Ikca = gkCa / (1 + (kd / c)^2) * (Vm - VK)
Component Ikatp
  values: gkATP_ = 16000 picosiemens
  Ikatp = gkATP_ * katpo * (Vm - VK)
  katpo = topo / bottomo
  topo = 0.08 * (1 + 2 * mgadp / 17) + 0.89 * (mgadp / 17)^2
  bottomo = (1 + mgadp / 17)^2 * (1 + adp3m / 26 + atp4m / 1)
  mgadp = 0.165 * adp
  adp3m = 0.135 * adp
  atp4m = 0.05 * atp
Component JGPDH
  values: kGPDH = 0.0005 micromolar millisecond
  JGPDH = kGPDH * sqrt(abs(FBP / 1))
Component G6P
  values: G6P = 301 micromolar
  d(G6P)/dtime = JGK_ms - JPFK_ms
Component FBP
  values: FBP = 2.16 micromolar
  d(FBP)/dtime = JPFK_ms - 0.5 * JGPDH
Component F6P
  F6P = 0.3 * G6P
Component JPFK
  values: bottom1 = 1, topa1 = 0, k1 = 30 micromolar, k2 = 1 micromolar, k3 = 50000 micromolar, k4 = 1000 micromolar, VmaxPFK = 5 micromolar millisecond, f13 = 0.02, f43 = 20, f23 = 0.2, f42 = 20, f41 = 20, lambda = 0.06
  JPFK_ms = kappa * JPFK
  JPFK = (lambda * VmaxPFK * topa16 + VmaxPFK * topb) / bottom16
  weight2 = atp^2 / (k4 * 1)
  topa2 = topa1
  bottom2 = bottom1 + weight2
  weight3 = F6P^2 / (k3 * 1)
  topa3 = topa2 + weight3
  bottom3 = bottom2 + weight3
  weight4 = (F6P * atp)^2 / (f43 * k3 * k4 * 1^2)
  topa4 = topa3 + weight4
  bottom4 = bottom3 + weight4
  weight5 = FBP / k2
  topa5 = topa4
  bottom5 = bottom4 + weight5
  weight6 = FBP * atp^2 / (k2 * k4 * f42 * 1)
  topa6 = topa5
  bottom6 = bottom5 + weight6
  weight7 = FBP * F6P^2 / (k2 * k3 * f23 * 1)
  topa7 = topa6 + weight7
  bottom7 = bottom6 + weight7
  weight8 = FBP * F6P^2 * atp^2 / (k2 * k3 * k4 * f23 * f42 * f43 * 1^2)
  topa8 = topa7 + weight8
  bottom8 = bottom7 + weight8
  weight9 = AMP / k1
  topa9 = topa8
  bottom9 = bottom8 + weight9
  weight10 = AMP * atp^2 / (k1 * k4 * f41 * 1)
  topa10 = topa9
  bottom10 = bottom9 + weight10
  weight11 = AMP * F6P^2 / (k1 * k3 * f13 * 1)
  topa11 = topa10 + weight11
  bottom11 = bottom10 + weight11
  weight12 = AMP * F6P^2 * atp^2 / (k1 * k3 * k4 * f13 * f41 * f43 * 1^2)
  topa12 = topa11 + weight12
  bottom12 = bottom11 + weight12
  weight13 = AMP * FBP / (k1 * k2)
  topa13 = topa12
  bottom13 = bottom12 + weight13
  weight14 = AMP * FBP * atp^2 / (k1 * k2 * k4 * f42 * f41 * 1)
  topa14 = topa13
  bottom14 = bottom13 + weight14
  weight15 = AMP * FBP * F6P^2 / (k1 * k2 * k3 * f23 * f13 * 1)
  topa15 = topa14
  bottom15 = bottom14 + weight15
  topb = weight15
  weight16 = AMP * FBP * F6P^2 * atp^2 / (k1 * k2 * k3 * k4 * f23 * f13 * f42 * f41 * f43 * 1^2)
  topa16 = topa15 + weight16
  bottom16 = bottom15 + weight16
Component JPDH
  values: p1 = 400, p2 = 1, p3 = 0.01 micromolar, JGPDHbas = 0.0005 micromolar millisecond
  JPDH = p1 / (p2 + NADHm / NADm) * Cam / (p3 + Cam) * (JGPDH + JGPDHbas)
Component NADHm
  values: NADHm = 0.4 millimolar
  d(NADHm)/dtime = gamma * (JPDH - JO)
Component JO
  values: p4 = 0.6 micromolar millisecond, p5 = 0.1 millimolar, p6 = 177 millivolt, p7 = 5 millivolt
  JO = p4 * NADHm / (p5 + NADHm) / (1 + exp((delta_psi - p6) / p7))
Component NADm
  values: NADmtot = 10 millimolar
  NADm = NADmtot - NADHm
Component delta_psi
  values: delta_psi = 164 millivolt, Cmito = 1.8 micromolar millivolt
  d(delta_psi)/dtime = (JHres - (JHatp + JANT + JHleak + JNaCa + 2 * Juni)) / Cmito
Component JHres
  values: p8 = 7 micromolar millisecond, p9 = 0.1 millimolar, p10 = 177 millivolt, p11 = 5 millivolt
  JHres = p8 * NADHm / (p9 + NADHm) / (1 + exp((delta_psi - p10) / p11))
Component JF1F0
  values: p13 = 10 millimolar, p14 = 190 millivolt, p15 = 8.5 millivolt, p16 = 35 micromolar millisecond
  JF1F0 = p16 * p13 / (p13 + ATPm) / (1 + exp((p14 - delta_psi) / p15))
Component JHatp
  JHatp = 3 * JF1F0
Component JGK
  values: JGK = 0.4 micromolar second
  JGK_ms = kappa * JGK
Component JHleak
  values: p17 = 0.002 micromolar millisecond millivolt, p18 = -0.03 micromolar millisecond
  JHleak = p17 * delta_psi + p18
Component JANT
  values: p19 = 0.35 micromolar millisecond, p20 = 2, FRT = 0.0374101 per millivolt
  JANT = p19 * RATm / (RATm + p20) / exp((-0.5) * FRT * delta_psi)
Component RATm
  RATm = ATPm / ADPm
Component Juni
  values: p21 = 0.04 per micromolar millisecond millivolt, p22 = 1.1 second order rate constant
  Juni = (p21 * delta_psi - p22) * c^2
Component JNaCa
  values: p23 = 0.01 micromolar millisecond, p24 = 0.016 per millivolt
  JNaCa = p23 / c * Cam * exp(p24 * delta_psi)
Component Cam
  values: Cam = 0.2 micromolar, fmito = 0.01
  d(Cam)/dtime = (-fmito) * Jmito
Component Jmito
  Jmito = JNaCa - Juni
Component ADPm
  values: ADPm = 11.1 millimolar
  d(ADPm)/dtime = gamma * (JANT - JF1F0)
Component ATPm
  values: Amtot = 15 millimolar
  ATPm = Amtot - ADPm
Component adp
  values: adp = 1137 micromolar
  d(adp)/dtime = (-delta) * JANT + Jhyd
Component Jhyd
  values: khyd = 5e-05 second order rate constant, khydbas = 5e-05 first order rate constant
  Jhyd = (khyd * c + khydbas) * atp
Component atp
  values: atot = 2500 micromolar
  atp = atot - adp
Component c
  values: c = 0.17 micromolar, fcyt = 0.01
  d(c)/dtime = fcyt * (Jmem + Jer + delta * Jmito)
Component Jmem
  values: kPMCA = 0.1 first order rate constant, alpha = 4.5e-06 micromolar millisecond femtoampere, Cbas = 0.05 micromolar
  Jmem = -(alpha * Ica + kPMCA * (c - Cbas))
Component Jleak
  values: pleak = 0.0002 first order rate constant
  Jleak = pleak * (Caer - c)
Component JSERCA
  values: kSERCA = 0.4 first order rate constant
  JSERCA = kSERCA * c
Component Jer
  Jer = Jleak - JSERCA
Component Caer
  values: Caer = 345 micromolar, fer = 0.01, Vc_Ver = 31
  d(Caer)/dtime = (-fer) * Vc_Ver * Jer
Component model_parameters
  values: gamma = 0.001, kappa = 0.001, VK = -75 millivolt, VCa = 25 millivolt, AMP = 500 micromolar
  delta = 3.9 / 53.2